Relations of Homo sapiens LGI4 in Comparative Toxicogenomics Database, through Pathway Commons

LGI4 is affected by Licochalcone B [PMID 33647349]; aristolochic acid A [PMID 33212167]; bisphenol A [PMID 28505145, 31601247]; butanal [PMID 26079696]; clothianidin [PMID 31626844]; nickel atom [PMID 25583101]; obeticholic acid [PMID 27939613]; paracetamol [PMID 22230336, 29067470]; sunitinib [PMID 31533062]; triclosan [PMID 30510588].